DTMP biosynthesis via salvage pathway in Shewanella putrefaciens (strain CN-32 / ATCC BAA-453)

Class: Pyrimidine metabolism

Sub-pathway: dTMP from thymine
Step 1 of 2: Thymidine phosphorylase, gene deoA (Sputcn32_2821), UniProt A4Y9A7, EC 2.4.2.4
  thymidine + phosphate = 2-deoxy-alpha-D-ribose 1-phosphate + thymine [RHEA:16037]
  Evidence for the pathway: by sequence model
